A lipid-related gene of Macaca mulatta (LIPID MAPS Proteome Database).

Name of this entry: DGKD, diacylglycerol kinase, delta 130kDa (Macaca mulatta).